Reaction: AH2 + formaldehyde + glycine = sarcosine + A + H2O
Not balanced or not checked.
Compounds:
- AH2 (MNXM1102421; seedM:cpd11610)
- formaldehyde (MNXM1364673; chebi:16842), CH2O, charge 0, SMILES [H]C([H])=O
- glycine (MNXM29; chebi:57305), C2H5NO2, charge 0, SMILES [NH3+]CC(=O)[O-]
- sarcosine (MNXM300; chebi:57433), C3H7NO2, charge 0, SMILES C[NH2+]CC(=O)[O-]
- A (MNXM35; chebi:13193), H4*, charge 0, SMILES [H][*]([H])([H])[H]
- H2O (WATER; mnx:WATER), H2O, charge 0, SMILES [H]O[H]

The same reaction in each source database:
- ModelSEED: H2O + Sarcosine + A = Glycine + Formaldehyde + AH2

Names: sarcosine:electron-transfer flavoprotein oxidoreductase (demethylating); R00611; Sarcosine:(acceptor) oxidoreductase (demethylating); sarcosine dehydrogenase
EC numbers: 1.5.8.3 (sarcosine dehydrogenase); 1.5.99.1 (Transferred entry: 1.5.8.3)
Source identifiers: ModelSEED rxn05870
MetaNetX MNXR135070
